Caption: Biological pathway of FatA and its current inhibitors. (A) A simplified overview of fatty acid metabolism in the plastids of plants. (B) Chemical structures of currently recognized herbicides targeting FatA highlighting similarity in their general pharmacophoric profile. Distal and Proximal Ends refer to orientation within the herbicide binding pocket based on their structures or estimates where no structure was available. CoA, coenzyme A; ACCase, acetyl‐coenzyme A carboxylase; FAS, fatty acid synthase; Fat, fatty acid thioesterase; ACP, acyl carrier protein; ACS, acyl‐CoA synthetase; TAGS, triacylglycerols; VLCFAs, very‐long chain fatty acids
Paper: Crystal structure of fatty acid thioesterase A bound by 129 fragments provides diverse development opportunities. Ekaterina Kot, et al. Pest Manag Sci. 2025 Sep 12;82(1). PMC12713704, F1
Pathway figure: Biological pathway of FatA and its current inhibitors
